Pantothenate de novo synthesis pathway in Saccharomyces cerevisiae and transcription profiles of pantothenate biosynthetic genes under different growth conditions
Vitamin requirements and biosynthesis in Saccharomyces cerevisiae . Thomas Perli, et al. Yeast. 2020 Apr;37(4):283-304. PMC7187267, F3

Pantothenate de novo synthesis pathway in Saccharomyces cerevisiae and transcription profiles of pantothenate biosynthetic genes under different growth conditions. Pantothenate can be imported by the proton symporter Fen2 or synthesized de novo by condensation of pantoate (shown in cyan) and β‐alanine (shown in yellow) in an ATP‐dependent reaction catalyzed by Pan6. Pantoate is formed in a two‐step pathway from 2‐keto‐isovalerate catalyzed by Ecm31 and Pan5 with 2‐dehydropantoate as intermediate. β‐alanine is formed starting from spermine by the enzymes Fms1 and Ald2‐3 via 3‐aminopropanal. ATP, adenosine triphosphate; NADP+, nicotinamide adenine dinucleotide phosphate [Colour figure can be viewed at http://wileyonlinelibrary.com]

Text mining of the figure suggests these Homo sapiens genes: NLRP10, NLRP12
